MetaCyc pathway: L-arginine degradation I (arginase pathway)

3 reactions in ModelSEED biochemistry, ordered through shared intermediates.

1. rxn00394 | L-Arginine amidinohydrolase | H2O + L-Arginine => Ornithine + Urea | EC 3.5.3.1
2. rxn00467 | L-Ornithine:2-oxo-acid aminotransferase | 2-Oxoglutarate + Ornithine <=> L-Glutamate + L-Glutamate5-semialdehyde | EC 2.6.1.13
3. rxn00183 | L-Glutamate 5-semialdehyde:NAD+ oxidoreductase | H2O + NAD + L-Glutamate5-semialdehyde => NADH + L-Glutamate + 2 H+ | EC 1.2.1.88, 1.5.1.12; dG'0 -10.8 +/- 0.6 kcal/mol (eQuilibrator)

Classes: L-glutamate Biosynthesis; L-arginine Degradation; Proteinogenic Amino Acid Biosynthesis; Amino Acid Biosynthesis; Proteinogenic Amino Acid Degradation; Amino Acid Degradation; Degradation/Utilization/Assimilation

Contains: L-arginine degradation VII (arginase 3 pathway)